MNXR109968: dolichyl-diphosphooligosaccharide--protein glycotransferase

Reaction: glycan G00008 (MNXM1364684) + Protein asparagine (MNXM145923) = dolichyl diphosphate (MNXM726930) + G00009 (MNXM9288)
Not balanced or not checked.
Compounds:
- glycan G00008 (MNXM1364684; chebi:53019), C113H192N2O77P2, charge 0, SMILES CC(=O)N[C@H]1[C@H](O[C@H]2[C@H](O)[C@@H](NC(C)=O)[C@@H](OP(=O)(O)OP(=O)(O)OCCC(C)CC/C=C(/C)CC/C=C(\C)CC/C=C(\C)CCC=C(C)C)O[C@@H]2CO)O[C@H](CO)[C@@H](O[C@@H]2O[C@H](CO[C@H]3O[C@H](CO[C@H]4O[C@H](CO)[C@@H](O)[C@H](O)[C@@H]4O[C@H]4O[C@H](CO)[C@@H](O)[C@H](O)[C@@H]4O)[C@@H](O)[C@H](O[C@H]4O[C@H](CO)[C@@H](O)[C@H](O)[C@@H]4O[C@H]4O[C@H](CO)[C@@H](O)[C@H](O)[C@@H]4O)[C@@H]3O)[C@@H](O)[C@H](O[C@H]3O[C@H](CO)[C@@H](O)[C@H](O)[C@@H]3O[C@H]3O[C@H](CO)[C@@H](O)[C@H](O)[C@@H]3O[C@H]3O[C@H](CO)[C@@H](O)[C@H](O[C@H]4O[C@H](CO)[C@@H](O)[C@H](O[C@H]5O[C@H](CO)[C@@H](O)[C@H](O)[C@H]5O[C@H]5O[C@H](CO)[C@@H](O)[C@H](O)[C@H]5O)[C@H]4O)[C@@H]3O)[C@@H]2O)[C@@H]1O
- Protein asparagine (MNXM145923; keggC:C03021), C5H7N3O3*2, charge 0, SMILES [*]NC(=O)[C@H](CC(N)=O)NC([*])=O
- dolichyl diphosphate (MNXM726930; chebi:15750), C25H46O7P2, charge 0, SMILES CC(C)=CCC/C(C)=C/CC/C(C)=C/CC/C(C)=C\CCC(C)CCOP(=O)(O)OP(=O)(O)O
- G00009 (MNXM9288; keggG:G00009)
EC numbers: 2.4.99.18 (dolichyl-diphosphooligosaccharide--protein glycotransferase)

The same reaction in each source database:
- KEGG R05976: Protein asparagine + G00008 <=> Dolichyl diphosphate + G00009
